A nutrient sentinel stands guard outside the cell
A nutrient sentinel stands guard outside the cell. Davide Vigetti, et al. J Biol Chem. 2018 Oct 26;293(43):16951-16952. PMC6204894, F1

Decorin is an extracellular nutrient sensor that, via receptor tyrosine kinase (RTK), modulates O-GlcNAcylation, controls mechanisms for cell survival, and regulates ECM modification, facilitating nutrient diffusion and ECM recycling to fuel the cells. Further, ECM alteration can lead to modification of the mechanical and physiological properties of tissues. Gray lines outline ECM remodeling after fasting. HBP, hexosamine biosynthetic pathway.
